RHEA:58816: UDP-N-acetylmuramoyl-L-alanine--L-glutamate ligase

Enzyme classification: EC 6.3.2.53, UDP-N-acetylmuramoyl-L-alanine--L-glutamate ligase
Equation: UDP-N-acetyl-alpha-D-muramoyl-L-alanine + L-glutamate + ATP = UDP-N-acetyl-alpha-D-muramoyl-L-alanyl-L-glutamate + ADP + phosphate + H(+)
Left side:
- UDP-N-acetyl-alpha-D-muramoyl-L-alanine [UDP-N-acetyl-α-D-muramoyl-L-alaninate(3−)]: CHEBI:83898; formula C23H33N4O20P2, charge -3; SMILES CC(=O)N[C@H]1[C@@H](OP(=O)([O-])OP(=O)([O-])OC[C@H]2O[C@@H](n3ccc(=O)[nH]c3=O)[C@H](O)[C@@H]2O)O[C@H](CO)[C@@H](O)[C@@H]1O[C@H](C)C(=O)N[C@@H](C)C(=O)[O-]
- L-glutamate [L-glutamate(1−)]: CHEBI:29985; formula C5H8NO4, charge -1; SMILES [NH3+][C@@H](CCC(=O)[O-])C(=O)[O-]
- ATP [ATP(4−)]: CHEBI:30616; formula C10H12N5O13P3, charge -4; SMILES Nc1ncnc2c1ncn2[C@@H]1O[C@H](COP(=O)([O-])OP(=O)([O-])OP(=O)([O-])[O-])[C@@H](O)[C@H]1O
Right side:
- UDP-N-acetyl-alpha-D-muramoyl-L-alanyl-L-glutamate [UDP-N-acetyl-α-D-muramoyl-L-alanyl-L-glutamate(4−)]: CHEBI:142725; formula C28H39N5O23P2, charge -4; SMILES CC(=O)N[C@H]1[C@@H](OP(=O)([O-])OP(=O)([O-])OC[C@H]2O[C@@H](n3ccc(=O)[nH]c3=O)[C@H](O)[C@@H]2O)O[C@H](CO)[C@@H](O)[C@@H]1O[C@H](C)C(=O)N[C@@H](C)C(=O)N[C@@H](CCC(=O)[O-])C(=O)[O-]
- ADP [ADP(3−)]: CHEBI:456216; formula C10H12N5O10P2, charge -3; SMILES Nc1ncnc2c1ncn2[C@@H]1O[C@H](COP(=O)([O-])OP(=O)([O-])[O-])[C@@H](O)[C@H]1O
- phosphate [hydrogenphosphate]: CHEBI:43474; formula HO4P, charge -2; SMILES O=P([O-])([O-])O
- H(+) [hydron]: CHEBI:15378; formula H, charge 1; SMILES [H+]
Reaction SMILES (left to right): CC(=O)N[C@H]1[C@@H](OP(=O)([O-])OP(=O)([O-])OC[C@H]2O[C@@H](N3C=CC(=O)NC3=O)[C@H](O)[C@@H]2O)O[C@H](CO)[C@@H](O)[C@@H]1O[C@H](C)C(=O)N[C@@H](C)C(=O)[O-].[NH3+][C@@H](CCC(=O)[O-])C(=O)[O-].NC1=NC=NC2=C1N=CN2[C@@H]1O[C@H](COP(=O)([O-])OP(=O)([O-])OP(=O)([O-])[O-])[C@@H](O)[C@H]1O>>CC(=O)N[C@H]1[C@@H](OP(=O)([O-])OP(=O)([O-])OC[C@H]2O[C@@H](N3C=CC(=O)NC3=O)[C@H](O)[C@@H]2O)O[C@H](CO)[C@@H](O)[C@@H]1O[C@H](C)C(=O)N[C@@H](C)C(=O)N[C@@H](CCC(=O)[O-])C(=O)[O-].NC1=NC=NC2=C1N=CN2[C@@H]1O[C@H](COP(=O)([O-])OP(=O)([O-])[O-])[C@@H](O)[C@H]1O.O=P([O-])([O-])O.[H+]
Status: approved, chemically balanced.
Cross-references: MetaCyc RXN-19251

Enzymes curated in Swiss-Prot (10 proteins, 10 organisms):
- Micromonospora sp. (strain ATCC 39149 / NRRL 15099 / SCC 1413): murD2, UDP-N-acetylmuramoyl-L-alanine--L-glutamate ligase (C4RJF7; experimental; PMID:28294606)
- Salinispora tropica (strain ATCC BAA-916 / DSM 44818 / JCM 13857 / NBRC 105044 / CNB-440): murD2, UDP-N-acetylmuramoyl-L-alanine--L-glutamate ligase (A4X981; experimental; PMID:28294606)
- Xanthomonas oryzae pv. oryzae (strain MAFF 311018): murD2, UDP-N-acetylmuramoyl-L-alanine--L-glutamate ligase (Q2P5V2; experimental; PMID:28294606)
- Xanthomonas campestris pv. campestris (strain 8004): murD2, UDP-N-acetylmuramoyl-L-alanine--L-glutamate ligase (Q4UWX9; by sequence model)
- Xanthomonas campestris pv. campestris (strain ATCC 33913 / DSM 3586 / NCPPB 528 / LMG 568 / P 25): murD2, UDP-N-acetylmuramoyl-L-alanine--L-glutamate ligase (Q8P775; by sequence model)
- Xanthomonas citri pv. citri (strain 306): murD2, UDP-N-acetylmuramoyl-L-alanine--L-glutamate ligase (Q8PII9; by sequence model)
- Xanthomonas euvesicatoria pv. vesicatoria (strain 85-10) (Xanthomonas campestris pv. vesicatoria): murD2, UDP-N-acetylmuramoyl-L-alanine--L-glutamate ligase (Q3BR29; by sequence model)
- Xanthomonas oryzae pv. oryzae (strain KACC10331 / KXO85): murD2, UDP-N-acetylmuramoyl-L-alanine--L-glutamate ligase (Q5H2Y1; by sequence model)
- Xylella fastidiosa (strain 9a5c): murD2, UDP-N-acetylmuramoyl-L-alanine--L-glutamate ligase (Q9PEB0; by sequence model)
- Xylella fastidiosa (strain Temecula1 / ATCC 700964): murD2, UDP-N-acetylmuramoyl-L-alanine--L-glutamate ligase (Q87EA7; by sequence model)

Literature: PMID:28294606
